Organism: Homo sapiens
Source: UbiBrowser, known E3 ligase substrates

Substrates (1):
- WIPI2 (WD repeat domain, phosphoinositide interacting 2): PMID 30898011

E3 family: Other
E3 ubiquitin ligase: CRL4A
